A pathway in Danio rerio.

Interactions:
- CA -> CA
- 5 is linked to 5
- AAUAAA -> AAUAAA
- 5 is linked to 3
- GMP -> Rngtt (capping enzyme)
- A is linked to AG
- Primary RNA transcript -> hnRNPs
- smx5 (lsm2) is linked to snRNP Sm core complex
- U2 is linked to exon 1
- GU is linked to AG
- A is linked to exon 2
- P -> SR-binding sites
- Kinases Phosphorylating RS domains? -> SR-kinases
- 3 is linked to 3
- 3 is linked to 5
- 5 G cap is linked to 5 G cap
- 5 G cap is linked to 3

Also drawn, without a connecting line: POLR2A; cpsf5 (nudt21); cpsf1; cstf1; RNMT; pabn1 (pabpn1); CSTF2T; cpsf2; supt5h; cpsf3; cstf2; rngtt; HEAB (clp1); U1 snRNA; u2af1; papola; DHX9; nar (cpsf4); cstf3; NCBP1; snrp70 (snrnp70); zgc:77804 (u2af2b); ncbp2; snrpa; sfrs6a (srsf6a); fus; rbm5; sfrs1 (srsf1b); mettl3; SNRPB; snrpe; sfrs6b (srsf6b); ybx1; cd2bp2; srsf2b; snrpd1; snrpfl; srsf7a; sugp1; smc1al; sfrs3 (srsf3a); snrpd2; snrpg; srsf9; sfrs5a (srsf5a); SNRPD3; sfrs5b (srsf5b); hnrpa1 (hnrnpa1b); hnrnph1l; hnrnpa3; HNRPH2; HNRPA2B1; hnrnpk; hnrpab (hnrnpaba); hnrpl (hnrnpl); RNU2; hnrnpc (hnrnpca); hnrnpm; SFRS4 (srsf4); cdc40; snrpa1; sf3b1; hnrnpd; hnrnpr; DNAJC8; snrpb2; sf3b2; RBMX; hnrpu (hnrnpub); sf3a1; PRPF8; DHX38; zgc:55440 (sf3b3); sf3a2; ptbp1a; sf3b4; phf5a; SF3A3; sf3b5; CLK1; ddx1; dicer1; clk2a; ddx20; clk2b; dhx8; prpf18; CLK3; dhx15; cugbp1 (celf1); Rnu6; U5 snRNA; EFTUD2; U4 snRNA; clk4a; dhx16; rnpc2 (rbm39a); ssfa1 (snu13b); txnl4a; smx5 (lsm2); clk4b; nono; prpf4; wdr57 (snrnp40); prpf4bb; xrn2; celf4; c20orf14 (prpf6); srpk1 (srpk1a); spop; cugbp2 (celf2); SRPK2; prpf3; ptbp2a; PSKH1; prpf40a; ptbp2b; rbm17; lsm7; ppm1g; snrpb; prmt1; nxf1 (nxf1b); prmt2; sfpq; pcbp2; sfswap; sfrs10 (tra2b); srek1; SFRS14; rnps1; sfrs16 (clasrp); tmed10; srsf10a; srsf10b; srrm1; srp54

Genes and proteins (125): prpf6, rbmx, rbm17, snu13b, snrpb, hnrnpub, sf3b1, prpf3, ptbp2a, supt5h, lsm2, snrpf, srek1, srpk2, sugp1, dhx38, snrpd3, rbm5, ddx20, srsf10a, clk4a, cstf3, txnl4a, phf5a, u2af2b, dicer1, prpf18, hnrnph1l, dhx9, cstf1, sf3a2, ptbp1a, srsf4, clk2a, hnrnpk, clp1, ncbp2, hnrnpl, prpf4, smc1al, srsf7a, hnrnpm, nudt21, clasrp, mettl3, pcbp2, snrpa, sfpq, cd2bp2, tmed10, snrnp40, srsf5a, srpk1a, rbm39a, dhx16, sf3b2, srsf3a, hnrnpca, eftud2, hnrnpa3, ncbp1, spop, snrpb2, tra2b, sf3b3, srsf9, celf4, hnrnpr, rngtt, papola, u2af1, pabpn1, polr2a, snrpd2, hnrnpd, prpf40a, dhx8, snrpd1, rnmt, snrpe, srsf6a, cstf2, sf3b4, sf3a3, pskh1, srrm1, cpsf3, xrn2, lsm7, hnrnpaba, prpf8, ybx1, prmt2, snrpg, sf3a1, cpsf1, dhx15, celf2, snrnp70, cdc40, sf3b5, ddx1, hnrnpa1b, nxf1b, srsf2b, prpf4bb, celf1, cpsf4, ppm1g, dnajc8, prmt1, srp54, cpsf2, sfswap, nono, srsf1b, rnps1, snrpa1, fus, clk2b, clk4b, ptbp2b, srsf10b, srsf5b, srsf6b

Pathway name: mRNA processing
Organism: Danio rerio. WikiPathways WP467.
Classified as: spliceosome pathway

This process describes the conversion of precursor messenger RNA into mature messenger RNA (mRNA). The pre-mRNA molecule undergoes three main modifications. These modifications are 5' capping, 3' polyadenylation, and RNA splicing, which occur in the cell nucleus before the RNA is translated.

5' Capping: Capping of the pre-mRNA involves the addition of 7-methylguanosine (m7G) to the 5' end. The cap protects the 5' end of the primary RNA transcript from attack by ribonucleases that have specificity to the 3'5' phosphodiester bonds.

3' Processing: The pre-mRNA processing at the 3' end of the RNA molecule involves cleavage of its 3' end and then the addition of about 200 adenine residues to form a poly(A) tail. As the poly(A) tails is synthesised, it binds multiple copies of poly(A) binding protein, which protects the 3'end from ribonuclease digestion.

Splicing: RNA splicing is the process by which introns, regions of RNA that do not code for protein, are removed from the pre-mRNA and the remaining exons connected to re-form a single continuous molecule.

Description adapted from Wikipedia: http://en.wikipedia.org/wiki/Post-transcriptional_modification

Gene lists from obtained from InterPro 9-23-2003: Mm_RNA-binding region RNP-1  (RNA recognition motif)

Adapted from http://www.reactome.org.

Diagram labels: Note: New participating members shown at each step; HOMOLOGY MAPP; right click on blue text for detailed information; (1); mRNA Capping; (2); Processing of Intron-Containing Pre-mRNA; (3); mRNA 3'-end processing; (2c); mRNA splicing (major pathway); CF I; CPSF; Poly(A)-binding protein II; CstF; Formation of the Spliceosomal E complex; CF II; Poly(A) polymerase alpha; (2a); Internal methylation of mRNA; U1 snRNP; U2AF; RNA helicase A; Cap Binding; Serine/Argenine Rich Proteins(SR); Additional Factors; mRNA polyadenylation; Cleavage of mRNA at the 3'-end; Methylation of mRNA; snRNP Sm core complex; Cleavage at the 3'-Splice-Site and Exon Ligation; Poly(A)pb II; Poly(A) pol; (2b); Formation of pre-mRNPs; degraded; heterogeneous nuclear ribonucleoproteins; exon 1; exon 2; AAAAAAA; Spt5; Formation of the Spliceosomal A complex; YYYY; U2 snRNP; SR-proteins; U2 snRNPs; splicing factor SF3B; Rnmt (methyltransferase); CFI; ATP; iPo; splicing factor SF3A; RNA helicase; Polr2a; SF3b14b; Accessory Proteins; SR protein kinases; splicesome associated helicases; RNAi pathway; Formation of the Spliceosomal B complex; U4:U5:U6 tri-snRNP complex; Lariat Formation and 5'-Splice Site Cleavage; Misc.; U4 snRNP; U6 snRNP; U5 snRNP; pre-mRNA; mRNA splice site selection; Formation of the active Spliceosomal C complex; hnRNP regulators; SR protein phosphatases; U4/U6; Additional SR proteins; SR-binding sites; SR-phosphatases; intron; Putative Alternative Splicing; Regulators; Formation of the Spliceosomal C complex; Regulation of; Alternative Splicing; SR-repressor proteins
Notes on components:
- snrpb: snrpb is the zebrafish homolog of human SNRPN
- U5 snRNA: GenBank sequence: AB021173
- srek1: PMID: 14559993. SRrp86 is a unique member of the SR protein superfamily containing one RNA recognition motif and two serine-arginine (SR)-rich domains separated by an unusual glutamic acid-lysine (EK)-rich region. Previously, we showed that SRrp86 could regulate alternative splicing by both positively and negatively modulating the activity of other SR proteins and that the unique EK domain could inhibit both constitutive and alternative splicing. These functions were most consistent with the model in which SRrp86 functions by interacting with and thereby modulating the activity of target proteins. To identify the specific proteins that interact with SRrp86, we used a yeast two-hybrid library screen and immunoprecipitation coupled to mass spectrometry. We show that SRrp86 interacts with all of the core SR proteins, as well as a subset of other splicing regulatory proteins, including SAF-B, hnRNP G, YB-1, and p72. In contrast to previous results that showed activation of SRp20 by SRrp86, we now show that SAF-B, hnRNP G, and 9G8 all antagonize the activity of SRrp86. Overall, we conclude that not only does SRrp86 regulate SR protein activity but that it is, in turn, regulated by other splicing factors to control alternative splice site selection.
- SRPK2: PMID: 12773558
- sugp1: inferred from: SURP 2, G patch protein, UniProt:O60378
- sugp1: SF4 is alias for sugp1; added annotation
- RNU2: GenBank sequence: K00027
- ssfa1 (snu13b): Alias of snu13b
- srpk1 (srpk1a): PMID: 12773558
- hnrnpc (hnrnpca): HNRPC is old identifier for hnrnpc
- hnrnpa3: HNRPA3 is old identifier for HNRNPA3
- Rnu6: GenBank sequence: M10329
- U1 snRNA: GenBank sequence: J00645
- srsf9: PMID: 12738786, PMID: 12024014 (associated with hnRNP A1 splicing)
- celf4: Alias for BRUNOL4
- U4 snRNA: GenBank sequence: M10328, M18004
- prpf40a: Alias for FNBP3
- PSKH1: PMID: 12466556
- SFRS14: No zebrafish ortholog for this gene on NCBI, maybe remove?
- ppm1g: PMID: 12773558
- srp54: PMID: 14729963
- sfrs1 (srsf1b): Antagonist splicing factor
- rnps1: PMID: 14729963